Automatic matches of the figure's words to Homo sapiens gene names (unchecked): BDNF, NLGN3, SRC, GRB2, MTOR

Caption: Innervation in gliomas promotes tumor growth. Neurons secrete brain-derived neurotrophic factor (BDNF), which binds to TrKB receptor and promotes the transfer of AMPA receptor in tumor cytoplasm to cell membrane. The amplitude of glutamate-induced current increased, and the larger depolarization amplitude promoted the proliferation of glioma cells. Neuroligin −3 (NLGN3) secreted in an activity-dependent manner activates a variety of carcinogenic pathways in glioma cells, including the PI3K-mTOR cascade, SRC kinase cascade, and SHC-RAS-RAF-MEK-ERK cascade. Original figure created with BioRender.com
Paper: Hijacking of the nervous system in cancer: mechanism and therapeutic targets. Yu Zhang, et al. Mol Cancer. 2025;24(NA). PMC11800603, F2
Pathway figure: Innervation in gliomas promotes tumor growth
